Organism: Homo sapiens
Source: CollecTRI2
Regulator class: candidate transcription cofactor
Content: signed links from curated resources and from text mining of abstracts (ExTRI2); counts in brackets are statements of an increase or a decrease

Activated targets (55):
- ABCA3 (ATP binding cassette subfamily A member 3): ExTRI2; PMID 27190064
- BDNF (brain derived neurotrophic factor): ExTRI2; PMID 33047388
- BGLAP (bone gamma-carboxyglutamate protein): ExTRI2; PMID 26681207
- BMP4 (bone morphogenetic protein 4): ExTRI2; PMID 25709908
- BMP6 (bone morphogenetic protein 6): ExTRI2; PMID 37331163
- BMP7 (bone morphogenetic protein 7): ExTRI2; PMID 22762034
- CCN2 (cellular communication network factor 2): ExTRI2 (2 up, 0 down); PMID 35395768, 34314740
- CD207 (CD207 molecule): ExTRI2 (3 up, 0 down); PMID 35300973, 25516751
- CDH2 (cadherin 2): ExTRI2; PMID 29416020
- CDH3 (cadherin 3): ExTRI2; PMID 34336839
- CDKN2A (cyclin dependent kinase inhibitor 2A): ExTRI2; PMID 22729085
- CSN2 (casein beta): ExTRI2 (2 up, 0 down); PMID 22729646
- DKK1 (dickkopf Wnt signaling pathway inhibitor 1): ExTRI2 (2 up, 0 down); PMID 20211162, 19874086
- DSPP (dentin sialophosphoprotein): ExTRI2; PMID 32149267
- ESR1 (estrogen receptor 1): ExTRI2; PMID 34743989
- FABP4 (fatty acid binding protein 4): ExTRI2; PMID 26585335
- FGF10 (fibroblast growth factor 10): ExTRI2; PMID 21185278
- FOXP3 (forkhead box P3): ExTRI2; PMID 33027660
- FSHB (follicle stimulating hormone subunit beta): ExTRI2 (3 up, 0 down); PMID 19211807, 24601881, 27029473
- FURIN (furin, paired basic amino acid cleaving enzyme): ExTRI2 (2 up, 0 down); PMID 30633987, 33047388
- HAMP (hepcidin antimicrobial peptide): ExTRI2, GOA (25 up, 4 down); PMID 24501215, 32861780, 24904118, 27660075, 30227271, 30271947, 23426198, 21841161 and 12 more
- HES1 (hes family bHLH transcription factor 1): ExTRI2; PMID 25624721
- HOXC4 (homeobox C4): ExTRI2; PMID 14731361
- ID1 (inhibitor of DNA binding 1): ExTRI2, GOA (4 up, 1 down); PMID 19726563, 30447934, 37416767, 32975335, 23867624, 24882581
- ID3 (inhibitor of DNA binding 3): ExTRI2 (3 up, 0 down); PMID 27029473, 21056086, 36910152
- IGFBP3 (insulin like growth factor binding protein 3): ExTRI2; PMID 32975335
- IHH (Indian hedgehog signaling molecule): ExTRI2; PMID 25093411
- IL1B (interleukin 1 beta): ExTRI2; PMID 21571370
- INHBA (inhibin subunit beta A): ExTRI2 (3 up, 0 down); PMID 29846546
- JAG1 (jagged canonical Notch ligand 1): ExTRI2; PMID 31174355
- KRT23 (keratin 23): ExTRI2; PMID 29987256, 25331517
- MAPK14 (mitogen-activated protein kinase 14): ExTRI2; PMID 21613322
- MMP13 (matrix metallopeptidase 13): ExTRI2; PMID 33118211
- MMP2 (matrix metallopeptidase 2): ExTRI2, GOA (3 up, 0 down); PMID 18667463
- MMP9 (matrix metallopeptidase 9): ExTRI2, GOA (2 up, 0 down); PMID 18667463
- MSX1 (msh homeobox 1): ExTRI2; PMID 21185278
- NANOG (Nanog homeobox): ExTRI2; PMID 32167132
- NKX3-1 (NK3 homeobox 1): ExTRI2; PMID 24731097
- POSTN (periostin): GOA; PMID 16037571
- RUNX1 (RUNX family transcription factor 1): ExTRI2; PMID 33476325
- RUNX2 (RUNX family transcription factor 2): ExTRI2 (3 up, 0 down); PMID 33476325, 26681207, 36010676
- SERPINE2 (serpin family E member 2): ExTRI2; PMID 34369625
- SHH (sonic hedgehog signaling molecule): ExTRI2; PMID 21185278
- SIX2 (SIX homeobox 2): ExTRI2; PMID 21613322
- SLC2A1 (solute carrier family 2 member 1): ExTRI2; PMID 30446646
- SMAD1 (SMAD family member 1): ExTRI2 (3 up, 0 down); PMID 15897891, 21471216
- SOST (sclerostin): ExTRI2 (5 up, 2 down); PMID 18927151, 28607813, 19874086, 27402532, 32603910
- SP7 (Sp7 transcription factor): ExTRI2 (2 up, 0 down); PMID 36010676, 32149267
- TGFB2 (transforming growth factor beta 2): ExTRI2; PMID 11854453
- TGFBR2 (transforming growth factor beta receptor 2): ExTRI2; PMID 36166408
- THBS1 (thrombospondin 1): ExTRI2; PMID 24485453
- TLX2 (T cell leukemia homeobox 2): ExTRI2; PMID 11376113
- TNFRSF11B (TNF receptor superfamily member 11b): ExTRI2; PMID 11139569
- TNFSF11 (TNF superfamily member 11): ExTRI2 (5 up, 0 down); PMID 29855498, 29495003, 27402532
- WIF1 (Wnt inhibitory factor 1): ExTRI2; PMID 18258849

Repressed targets (29):
- ACVR1 (activin A receptor type 1): ExTRI2; PMID 24680892
- AGRP (agouti related neuropeptide): ExTRI2; PMID 23197713
- BMP10 (bone morphogenetic protein 10): GOA
- CDH1 (cadherin 1): ExTRI2; PMID 20187934
- CDKN1A (cyclin dependent kinase inhibitor 1A): ExTRI2 (1 up, 1 down); PMID 30161001, 35418975
- CDKN1B (cyclin dependent kinase inhibitor 1B): ExTRI2; PMID 30447934
- CTNNB1 (catenin beta 1): ExTRI2 (1 up, 2 down); PMID 12736218, 18178801, 17553962
- EPS8 (EGFR pathway substrate 8, signaling adaptor): ExTRI2; PMID 14731361
- FGF8 (fibroblast growth factor 8): ExTRI2; PMID 14602679
- GDNF (glial cell derived neurotrophic factor): ExTRI2; PMID 29750278
- GJA1 (gap junction protein alpha 1): ExTRI2 (1 up, 3 down); PMID 27649478, 27986931, 31434001
- ICAM1 (intercellular adhesion molecule 1): ExTRI2; PMID 36910152
- IFNG (interferon gamma): ExTRI2; PMID 24350726
- IGKV7-3 (immunoglobulin kappa variable 7-3 (pseudogene)): ExTRI2; PMID 20187934
- KDM6B (lysine demethylase 6B): ExTRI2; PMID 35418975
- LEF1 (lymphoid enhancer binding factor 1): ExTRI2; PMID 17553962
- NKX2-1 (NK2 homeobox 1): ExTRI2; PMID 21303850
- NPPA (natriuretic peptide A): GOA
- PAX8 (paired box 8): ExTRI2 (2 up, 1 down); PMID 14731361, 26781745, 15969004, 18543407
- PTGS1 (prostaglandin-endoperoxide synthase 1): ExTRI2 (0 up, 2 down); PMID 33043005
- PTGS2 (prostaglandin-endoperoxide synthase 2): ExTRI2 (0 up, 2 down); PMID 24418675, 19124115, 17325551
- PTHLH (parathyroid hormone like hormone): ExTRI2; PMID 17376755
- PTK2 (protein tyrosine kinase 2): ExTRI2; PMID 15969004
- PTX3 (pentraxin 3): ExTRI2 (0 up, 3 down); PMID 28977600, 35429060, 25514099
- RAB5B (RAB5B, member RAS oncogene family): ExTRI2; PMID 14731361
- SMAD6 (SMAD family member 6): ExTRI2; PMID 24850914
- SOX2 (SRY-box transcription factor 2): ExTRI2; PMID 21303850
- SPP1 (secreted phosphoprotein 1): ExTRI2; PMID 34336839
- STAR (steroidogenic acute regulatory protein): ExTRI2 (0 up, 4 down); PMID 24140593, 26302112

Targets with no sign in the literature, given a positive sign by the database's default rules (13):
- CER1 (cerberus 1, DAN family BMP antagonist): ExTRI2; PMID 20211162
- ZEB1 (zinc finger E-box binding homeobox 1): ExTRI2; PMID 36166408
- POMC (proopiomelanocortin): ExTRI2; PMID 29040444
- DMP1 (dentin matrix acidic phosphoprotein 1): ExTRI2; PMID 27402532
- PLA2G7 (phospholipase A2 group VII): ExTRI2; PMID 18543407
- VEGFA (vascular endothelial growth factor A): ExTRI2; PMID 18501628
- TP63 (tumor protein p63): ExTRI2; PMID 34336839
- HFE (homeostatic iron regulator): ExTRI2; PMID 32861780
- SP8 (Sp8 transcription factor): ExTRI2; PMID 14526104
- ID2 (inhibitor of DNA binding 2): ExTRI2; PMID 30447934
- SNAI2 (snail family transcriptional repressor 2): ExTRI2; PMID 34336839, 20187934
- ID4 (inhibitor of DNA binding 4): ExTRI2; PMID 30447934
- BMPR2 (bone morphogenetic protein receptor type 2): ExTRI2; PMID 36205720

Regulator: BMPR1A (bone morphogenetic protein receptor type 1A)
